Automatic matches of the figure's words to Homo sapiens gene names (unchecked): TLR4, TRAF6, NLRP3

Caption: Xiaoyaosan exerts its antidepressive effects in rats with chronic restraint-induced stress via regulating the activation of the immunoinflammatory response induced by the TLR4/NLRP3 inflammasome signaling pathway in the colon. Xiaoyaosan treatment reduced the expression levels of TLR4, MyD88, NF-κB-p65, TAK1, IRAK1, TRAF6, NLRP3, ASC, and caspase-1 in colonic tissue of depressed rats; reduced the serum levels of the inflammatory factors IL-6, IL-1β, and TNF-α; and ameliorated colonic inflammation. TLR4, Toll-like receptor 4; MyD88, myeloid differentiation primary response protein; IRAK1, interleukin 1 receptor-associated kinase 1; TAK1, transforming growth factor beta-activated kinase 1; TRAF6, tumor necrosis factor receptor-associated factor 6; NF-κB-p65, nuclear factor kappa beta-p65. NLRP3, NOD-like receptor protein 3; ASC, apoptosis-associated speck-like protein.
Paper: Xiaoyaosan Exerts Therapeutic Effects on the Colon of Chronic Restraint Stress Model Rats via the Regulation of Immunoinflammatory Activation Induced by the TLR4/NLRP3 Inflammasome Signaling Pathway. Hui-Zheng Zhu, et al. Evid Based Complement Alternat Med. 2021;2021:6673538. PMC7810549, F9
Pathway figure: Xiaoyaosan exerts its antidepressive effects in rats with chronic restraint-induced stress via regulating the activation of the immunoinflammatory response induced by the TLR4/NLRP3 inflammasome signaling pathway in the colon
